Protoporphyrin-IX biosynthesis in Chloroflexus aurantiacus (strain ATCC 29364 / DSM 637 / Y-400-fl)

Class: Porphyrin-containing compound metabolism

Sub-pathway: 5-aminolevulinate from L-glutamyl-tRNA(Glu)
Step 1 of 2: Glutamyl-tRNA reductase, gene hemA (Chy400_2802), UniProt B9LKR5, EC 1.2.1.70
  (S)-4-amino-5-oxopentanoate + tRNA(Glu) + NADP(+) = L-glutamyl-tRNA(Glu) + NADPH + H(+) [RHEA:12344]
  Evidence for the pathway: by sequence model
Step 2 of 2: Glutamate-1-semialdehyde 2,1-aminomutase, gene hemL (Chy400_2807), UniProt B9LKS0, EC 5.4.3.8
  (S)-4-amino-5-oxopentanoate = 5-aminolevulinate [RHEA:14265]
  Cofactors: pyridoxal 5'-phosphate
  Location: Cytoplasm
  Evidence for the pathway: by sequence model

Sub-pathway: coproporphyrinogen-III from 5-aminolevulinate
Step 4 of 4: Uroporphyrinogen decarboxylase, gene hemE (Chy400_2806), UniProt B9LKR9, EC 4.1.1.37
  uroporphyrinogen III + 4 H(+) = coproporphyrinogen III + 4 CO2 [RHEA:19865]
  Location: Cytoplasm
  Evidence for the pathway: by sequence model
